A KEGG ortholog group

## Pathways
Lysosome (map04142)
Endocytosis (map04144)
Synaptic vesicle cycle (map04721)
Endocrine and other factor-regulated calcium reabsorption (map04961)
Huntington disease (map05016)

## Diseases
Autosomal dominant intellectual developmental disorder (H00773)

## Functional classification
KEGG Orthology (KO) > Brite Hierarchies > Protein families: genetic information processing > Membrane trafficking
Membrane trafficking > Endocytosis > Clathrin-mediated endocytosis > AP-2 complex

This ortholog is AP-2 complex subunit mu-1.
KEGG ortholog K11826
Symbol: AP2M1

## Genes in model organisms
Homo sapiens (human): AP2M1
Mus musculus (house mouse): Ap2m1
Drosophila melanogaster (fruit fly): AP-2mu
Caenorhabditis elegans (nematode): dpy-23
Saccharomyces cerevisiae (budding yeast): APM4
Arabidopsis thaliana (thale cress): AT5G46630
Rattus norvegicus (rat): Ap2m1
Danio rerio (zebrafish): ap2m1a, ap2m1b
Schizosaccharomyces pombe (fission yeast): apm4
Oryza sativa japonica (Japanese rice): 4330379

## Cross-references
TC: 9.B.278.1.4

## References
Ohno H et al. Interaction of tyrosine-based sorting signals with clathrin-associated proteins. Science 269:1872-5 (1995) PMID:7569928
Lau AW and Chou MM. The adaptor complex AP-2 regulates post-endocytic trafficking through the non-clathrin Arf6-dependent endocytic pathway. J Cell Sci 121:4008-17 (2008) doi:10.1242/jcs.033522
